Curated chemical-gene interactions, Comparative Toxicogenomics Database
Organism: Chlorocebus aethiops

The compound results in increased phosphorylation of protein:
- EIF2AK3, EIF2S1, ERN1 (PMID 25925693)

Interactions in context:
- thermozymocidin inhibits the reaction [the compound results in increased phosphorylation of ERN1 protein] (PMID 25925693)

Effects on cell and tissue processes:
- 2-(4-morpholinyl)-8-phenyl-4H-1-benzopyran-4-one inhibits the reaction [the compound results in increased cell death], in Kidney, Cell Line (PMID 25925693)
- 3-methyladenine inhibits the reaction [the compound results in increased cell death], in Kidney, Cell Line (PMID 25925693)
- ATG7 protein affects the reaction [the compound results in increased cell death], in Kidney, Cell Line (PMID 25925693)
- Curcumin inhibits the reaction [the compound results in increased cell death], in Kidney, Cell Line (PMID 25925693)
- Cycloheximide inhibits the reaction [the compound results in increased cell death], in Kidney, Cell Line (PMID 25925693)
- the compound results in increased cell death, in Kidney, Cell Line (PMID 25925693)
- pyrazolanthrone inhibits the reaction [the compound results in increased cell death], in Kidney, Cell Line (PMID 25925693)
- thermozymocidin inhibits the reaction [the compound results in increased cell death], in Kidney, Cell Line (PMID 25925693)

Compound: fumonisin B1 (MeSH C056933)
